Skap2 (MGI:MGI:1889206)
GO-CAM causal activity model. Organism: Mus musculus.

Annotated activities:
- Skap2 acts causally upstream of or within negative regulation of cell population proliferation [mutant phenotype: PMID 11063873]
Other statements:
- Skap2 (located in cytoplasm) [direct assay: PMID 11063873]
- Skap2 (located in plasma membrane) [sequence orthology: GO_REF:0000008]